Reaction: Keratan sulfate I, degradation product 5 (MNXM11997) + 2 H2O (WATER) = 2 D-Galactose (MNXM1364488) + Keratan sulfate I, degradation product 6 (MNXM8804)
Not balanced or not checked.

The same reaction in each source database:
- BiGG: 2 D-Galactose + Keratan sulfate I, degradation product 6 = 2 H2O H2O + Keratan sulfate I, degradation product 5

Names: Beta-galactosidase, lysosomal

Source identifiers: BiGG GALASE3ly
MetaNetX MNXR99946
